EC 2.7.11.15: beta-adrenergic-receptor kinase (BRENDA) (part 4 of 7)

Ogasawara, J.; Sanpei, M.; Rahman, N.; Sakurai, T.; Kizaki, T.; Hitomi, Y.; Ohno, H.; Izawa, T. Beta-adrenergic receptor trafficking by exercise in rat adipocytes: roles of G-protein-coupled receptor kinase-2, beta-arrestin-2, and the ubiquitin-proteasome pathway (2006), FASEB J., 20, 350-352.
Organisms: Rattus norvegicus
Natural substrates and products: ATP + beta-adrenergic receptor -> ADP + phosphorylated beta-adrenergic receptor (G-protein-coupled receptor kinase-2 and beta-arrestin-2 are involved in exercise-induced beta-adrenergic receptor trafficking from cytosol to membranes in adipocytes, role in beta-adrenergic receptor-ubiquitination in the ubiquitin-proteasome pathway)
Substrates and products: ATP + beta-adrenergic receptor -> ADP + phosphorylated beta-adrenergic receptor
Cofactors: ATP
Metals and ions: Mg2+
Activators (+): beta-arrestin-2 (required, membrane protein)
Localisation: membrane (GRK2)
Source tissue: adipocyte
Names used: G-protein-coupled receptor kinase-2; GRK2

Li, Z.; Laugwitz, K.L.; Pinkernell, K.; Pragst, I.; Baumgartner, C.; Hoffmann, E.; Rosport, K.; Munch, G.; Moretti, A.; Humrich, J.; Lohse, M.J.; Ungerer, M. Effects of two Gbetagamma-binding proteins - N-terminally truncated phosducin and beta-adrenergic receptor kinase C terminus (betaARKct)--in heart failure (2003), Gene Ther., 10, 1354-1361.
Organisms: Homo sapiens
Natural substrates and products: betaARK enhances the contractility in heart myocardium via inhibition of Gbetagamma subunits
Source tissue: heart
Variants: construction of betaARKct mutant comprising the C-terminus of the enzyme
Cloning: overexpression of the C-terminus of betaARK in ventricular cardiomyocytes and in the myocardium of rabbits suffering heart failure by adenoviral gene transfer, co-expression of N-terminal deletion mutant of phosducin, leading to increase in contractility of the cells due to inhibition of Gbetagamma subunits rather than to beta-adrenergic receptor resensitization, betaARK additionally stimulates cAMP production
Names used: betaARK

Wang, J.; Liu, X.J. A G protein-coupled receptor kinase induces Xenopus oocyte maturation (2003), J. Biol. Chem., 278, 15809-15814.
Organisms: Rattus norvegicus
Natural substrates and products: ATP + G protein-coupled receptor -> ADP + phosphorylated G protein-coupled receptor; GRK3 is essential for induction of germinal vesicle breakdown, GRK3 forms a complex with beta-arrestin-2 causing G protein-coupled receptor desensitization
Substrates and products: ATP + beta-casein -> ADP + phosphorylated beta-casein (recombinant HA-tagged wild-type and mutant GRK3); ATP + myelin basic protein -> ADP + phosphorylated myelin basic protein (recombinant HA-tagged wild-type and mutant GRK3)
Cofactors: ATP
Metals and ions: Mg2+; Mn2+
Activators (+): beta-arrestin-2 (forms a complex with GRK3 causing G protein-coupled receptor desensitization)
Inhibitors (-): concanavalin A (inhibitor of clathrin-mediated receptor endocytosis via clathrin binding domain of beta-arrestin-2, inhibitor reduces the GRK3/beta-arrestin-2 induction activity of germinal vesicle breakdown); monodansyl cadaverin (inhibitor of clathrin-mediated receptor endocytosis via clathrin binding domain of beta-arrestin-2, inhibitor reduces the GRK3/beta-arrestin-2 induction activity of germinal vesicle breakdown)
Localisation: membrane (associated with, membrane association is required for activity on G protein-coupled receptors, and mediated by the C-terminal Gbetagamma binding domain)
Variants: K220R (site-directed mutagenesis, kinase-dead mutant of GRK3, the mutant is unable to induce germinal vesicle breakdown); truncated GRK3DELTAC lacking the C-terminal Gbetagamma binding domain is unable to induce germinal vesicle breakdown, and is defective in membrane association
Subunits: GRK3 wild-type and mutant domain structures, overview
pH optimum: 7.3 (assay at)
Temperature optimum: 22 °C (assay at room temperature)
Cloning: functional expression of HA-tagged wild-type and mutant GRK3, and coexpression with beta-arrestin-2, in Xenopus laevis oocytes via injection of mRNA, leads to induction of maturation of the oocytes
Names used: G protein-coupled receptor kinase 3; GRK3

Rapacciuolo, A.; Suvarna, S.; Barki-Harrington, L.; Luttrell, L.M.; Cong, M.; Lefkowitz, R.J.; Rockman, H.A. Protein kinase A and G protein-coupled receptor kinase phosphorylation mediates beta-1 adrenergic receptor endocytosis through different pathways (2003), J. Biol. Chem., 278, 35403-35411.
Organisms: Homo sapiens
Natural substrates and products: ATP + beta-adrenergic receptor -> ADP + phosphorylated beta-adrenergic receptor (G protein-coupled receptor kinase phosphorylation mediates beta-1 adrenergic receptor endocytosis via clathrin-coated pits)
Substrates and products: ATP + beta-adrenergic receptor -> ADP + phosphorylated beta-adrenergic receptor (mouse wild-type receptor, cytosolic phosphorylation domain of the substrate, overview)
Cofactors: ATP
Activators (+): beta-arrestin (required for phosphorylation activity and receptor substrate endocytosis)
Inhibitors (-): clathrin inhibitors inhibit the internalization of the beta-adrenergic receptor by GRK
Localisation: cytosol
Source tissue: HEK-293 cell
Variants: construction and expression of a mouse mutant beta-adrenergic receptor lacking the GRK phosphorylation sites in HEK-293 cells, and coexpression of murine GFP-tagged beta-arrestin
pH optimum: 7.4 (assay at)
Temperature optimum: 37 °C (assay at)
Names used: G protein-coupled receptor kinase; GRK

Eichmann, T.; Lorenz, K.; Hoffmann, M.; Brockmann, J.; Krasel, C.; Lohse, M.J.; Quitterer, U. The amino-terminal domain of G-protein-coupled receptor kinase 2 is a regulatory Gbeta gamma binding site (2003), J. Biol. Chem., 278, 8052-8057.
Organisms: Homo sapiens
Substrates and products: ATP + rhodopsin -> ADP + phosphorylated rhodopsin
Cofactors: ATP
Metals and ions: Mg2+
Activators (+): G protein Gbetagamma subunits (required for activity, 20fold stimulation with substrate rhodopsin, 2 regulatory Gbetagamma binding sites: one N-terminal domain of GRK2, and one C-terminal within the pleckstrin homology domain, both sites are functionally different, overview)
Inhibitors (-): deletion mutants of the enzyme, comprising parts of the C-terminus or the N-terminus, are able to inhibit the full-length wild-type enzyme, overview
Variants: construction of deletion mutants comprising residues 1-485, 1-185, 561-689, 1-53, 1-200, or 54-185, analysis of activity with rhodopsin and binding of G protein betagamma subunits, overview
pH optimum: 7.4 (assay at)
Temperature optimum: 22 °C (assay at room temperature)
Cloning: expression of GST-tagged wild-type and truncation mutant GRK2s in Escherichia coli, expression of wild-type GRK2 in Spodoptera frugiperda Sf9 cells using the baculovirus infection system, expression of wild-type and truncation mutant GRK2s in HEK-293 cells
Purification: recombinant GST-tagged wild-type and truncation mutant GRK2s from Escherichia coli by glutathione affinity chromatography, recombinant wild-type GRK2 from Sf9 insect cells by heparin affinity chromatography and gel filtration
Names used: G protein-coupled receptor kinase 2; GRK2

Pao, C.S.; Benovic, J.L. Structure/function analysis of alpha2A-adrenergic receptor interaction with G protein-coupled receptor kinase 2 (2005), J. Biol. Chem., 280, 11052-11058.
Organisms: Bos taurus
Natural substrates and products: ATP + alpha2A-adrenergic receptor -> ADP + phosphorylated alpha2A-adrenergic receptor; ATP + G protein-coupled receptor -> ADP + phosphorylated G protein-coupled receptor (desensitization of agonist-activated receptor)
Substrates and products: ATP + alpha2A-adrenergic receptor -> ADP + phosphorylated alpha2A-adrenergic receptor (interaction with GRK2 via the second and third intracellular loop of the receptor, determination of regions required for specific interaction and phosphorylation activity utilizing recombinant GST-tagged wild-type and several mutant alpha2A AR substrates, residues R225, R226, R218, K320, R322, and K358 are important, overview); ATP + G protein-coupled receptor -> ADP + phosphorylated G protein-coupled receptor
Cofactors: ATP
Metals and ions: Mg2+
Activators (+): alpha2A-adrenergic receptor (epinephrine-activated alpha2A-adrenergic receptor activates GRK2, interaction with GRK2 via the second and third intracellular loop of the receptor, determination of regions required for specific interaction utilizing recombinant GST-tagged wild-type and several mutant alpha2A ARs, residues R225, R226, R218, K320, R322, and K358 are important, overview)
Localisation: membrane
Source tissue: central nervous system
Post-translational modification: phosphoprotein (epinephrine-activated alpha2A-adrenergic receptor activates GRK2, interaction with GRK2 via the second and third intracellular loop of the receptor, determination of regions required for specific interaction and phosphorylation activity utilizing recombinant GST-tagged wild-type and several mutant alpha2A ARs, residues R225, R226, R218, K320, R322, and K358 are important, overview)
pH optimum: 7.5 (assay at)
Temperature optimum: 30 °C (assay at)
Cloning: expression of GRK2 in Spodoptera frugiperda Sf9 cells using the baculovirus infection system
Names used: G protein-coupled receptor kinase 2; GRK2

Kim, K.M.; Gainetdinov, R.R.; Laporte, S.A.; Caron, M.G.; Barak, L.S. G protein-coupled receptor kinase regulates dopamine D3 receptor signaling by modulating the stability of a receptor-filamin-beta-arrestin complex. A case of autoreceptor regulation (2005), J. Biol. Chem., 280, 12774-12780.
Organisms: Bos taurus
Natural substrates and products: ATP + dopamine D3 receptor -> ADP + phosphorylated dopamine D3 receptor (the receptor is activated by GRK2 and GRK3 phosphorylation involving beta-arrestins, GRK-mediated regulation of receptor-filamin complex stability and receptor-G protein signaling potential, GRK2 reduces the dopamine D3 receptor signaling, overview); dopamine D3 receptor binds to G proteins, the coupling is regulated by the filamin expression level
Substrates and products: ATP + dopamine D3 receptor -> ADP + phosphorylated dopamine D3 receptor
Cofactors: ATP
Activators (+): beta-arrestin2 (mediates GRK activity, forms a signaling complex with filamin and dopamine D3 receptor, interactions, overview)
Inhibitors (-): quinpirole (inhibits GRK2 and GRK3)
Cloning: overexpression of GRK2 in HEK-293 cells and in COS-7 cells, co-expression with FLAG-tagged dopamine D3 receptor, and filamin A and/or beta-arrestin, recombinant beta-arrestin is accumulated in the plasma membrane in presence of GRK2 and absence of agonist
Names used: G protein-coupled receptor kinase 2; G protein-coupled receptor kinase 3; GRK2; GRK3

Willets, J.M.; Nahorski, S.R.; Challiss, R.A. Roles of phosphorylation-dependent and -independent mechanisms in the regulation of M1 muscarinic acetylcholine receptors by G protein-coupled receptor kinase 2 in hippocampal neurons (2005), J. Biol. Chem., 280, 18950-18958.
Organisms: Rattus norvegicus
Natural substrates and products: ATP + M1 muscarinic acetylcholine receptor -> ADP + phosphorylated M1 muscarinic acetylcholine receptor (phosphorylation-dependent and -independent mechanisms in the regulation of M1 muscarinic acetylcholine receptors by G protein-coupled receptor kinase 2 in hippocampal neurons, GRK2 can inhibit the receptor-dependent signaling via phospholipase C, overview)
Substrates and products: ATP + M1 muscarinic acetylcholine receptor -> ADP + phosphorylated M1 muscarinic acetylcholine receptor
Cofactors: ATP
Source tissue: hippocampus; neuron (hippocampal)
Variants: D110A (site-directed mutagenesis, GRK2 mutant deficient in Galphaq/11 binding); D110A/K220R (site-directed mutagenesis, inactive GRK2 mutant deficient in Galphaq/11 binding); K220R (site-directed mutagenesis, inactive mutant GRK2); construction of GRK2-depleted hippocampal neurons and expression of a GRK2 mutant deficient in Galphaq/11 binding, overexpression of eGFP-tagged inositol 1,4,5-trisphosphate biosensor eGFP-PHPLCdelta leads to suppression of M1 muscarinic acetylcholine receptor-mediated phospholipase C signaling in hippocampal neurons through a phosphorylation-independent mechanism via binding of Galphaq/11 to the RGS homology domain of the enzyme
Cloning: co-expression of HA-tagged M1 muscarinic acetylcholine receptor and of GRK2 wild-type and mutants in CHO-K1 cells, suppression of 80% of endogenous GRK2 in HEK293 cells and in hippocampal neurons by antisense construct expression of GRK2, co-expression of wild-type and mutant GRK2s with eGFP-tagged inositol 1,4,5-trisphosphate biosensor eGFP-PHPLCdelta in HEK293 cells
Names used: G protein-coupled receptor kinase 2; GRK2

Wu, J.H.; Goswami, R.; Kim, L.K.; Miller, W.E.; Peppel, K.; Freedman, N.J. The platelet-derived growth factor receptor-beta phosphorylates and activates G protein-coupled receptor kinase-2. A mechanism for feedback inhibition (2005), J. Biol. Chem., 280, 31027-31035.
Organisms: Bos taurus
Natural substrates and products: ATP + platelet-derived growth factor receptor-beta -> ADP + phosphorylated platelet-derived growth factor receptor-beta (feedback inhibition mechanism, overview)
Substrates and products: ATP + platelet-derived growth factor receptor-beta -> ADP + phosphorylated platelet-derived growth factor receptor-beta (active with the wild-type and mutant Y740F/Y751F PDGFRbeta, GRK2 phosphorylation desensitizes the PDGF receptor-beta, feedback inhibition mechanism, overview)
Cofactors: ATP
Activators (+): platelet-derived growth factor receptor-beta (activates the enzyme by tyrosine phosphorylation at Y13, Y86, and Y92, required, the wild-type PDGFRbeta is 60fold more active with GRK2 than PDGFRbeta mutant Y857F, GRK2 activation also increases GRK2 degradation and downregulation, independent of Gbetagamma subunits and phosphoinositide 3-kinase)
Inhibitors (-): platelet-derived growth factor receptor-beta activates the enzyme by tyrosine phosphorylation, the wild-type PDGFRbeta is 60fold more active with GRK2 than PDGFRbeta mutant Y857F, GRK2 activation also increases GRK2 degradation and downregulation
Post-translational modification: phosphoprotein
Variants: Y13F (site-directed mutagenesis, required activating tyrosine phosphorylation by platelet-derived growth factor receptor-beta kinase activity is reduced with the mutant GRK2, reduced activity compared to the wild-type); Y13F/Y86F/Y92F (site-directed mutagenesis, required activating tyrosine phosphorylation by platelet-derived growth factor receptor-beta kinase activity is eliminated with the mutant GRK2, reduced activity compared to the wild-type); Y86F (site-directed mutagenesis, required activating tyrosine phosphorylation by platelet-derived growth factor receptor-beta kinase activity is reduced with the mutant GRK2, reduced activity compared to the wild-type); Y86F/Y92F (site-directed mutagenesis, required activating tyrosine phosphorylation by platelet-derived growth factor receptor-beta kinase activity is highly reduced with the mutant GRK2, reduced activity compared to the wild-type); Y92F (site-directed mutagenesis, required activating tyrosine phosphorylation by platelet-derived growth factor receptor-beta kinase activity is reduced with the mutant GRK2, reduced activity compared to the wild-type)
Cloning: expression of HA-tagged GRK2 wild-type and mutants and of FLAG-tagged platelet-derived growth factor receptor-beta wild-type and mutants in HEK-293 cells
Names used: G protein-coupled receptor kinase-2; GRK2

Kenski, D.M.; Zhang, C.; von Zastrow, M.; Shokat, K.M. Chemical genetic engineering of G protein-coupled receptor kinase 2 (2005), J. Biol. Chem., 280, 35051-35061.
Organisms: Bos taurus
Substrates and products: ATP + micro-opioid receptor -> ADP + phosphorylated micro-opioid receptor (mutant C221V GRK2 shows slightly higher effect on morphine-induced internalization of the micro-opioid receptor compared to the wild-type GRK2, while the effects of mutants L271G, L273Y, and L336F are reduced, overview); ATP + rhodopsin -> ADP + phosphorylated rhodopsin; ATP + tubulin -> ADP + phosphorylated tubulin
Cofactors: ATP
Metals and ions: Mg2+
Inhibitors (-): 4-amino-1-tert-butyl-3-(1'-naphthyl)pyrrazolo[3,4-d]pyrimidine (i.e. 1-Na-PP1, inhibits mutant C221V mediated morphine-induced internalization of the micro-opioid receptor, but not wild-type GRK2 and mutant L271G activities)
KM: 0.017 mM for ATP (pH 7.8, 23°C, recombinant wild-type GRK2, with substrate tubulin); 0.062 mM for ATP (pH 7.8, 23°C, recombinant GRK2 L271G mutant, with substrate tubulin); 0.149 mM for ATP (pH 7.8, 23°C, recombinant GRK2 C221V mutant, with substrate tubulin)
kcat: 0.0001 s-1 for ATP (pH 7.8, 23°C, recombinant GRK2 L271G mutant, with substrate tubulin); 0.0029 s-1 for ATP (pH 7.8, 23°C, recombinant wild-type GRK2, with substrate tubulin); 0.0041 s-1 for ATP (pH 7.8, 23°C, recombinant GRK2 C221V mutant, with substrate tubulin)
Variants: C221V (site-directed mutagenesis, mutant GRK2 activity is slightly increased compared to the wild-type enzyme, the requirement for initial ligand-induced internalization of a G protein-coupled receptor with subsequent rounds of internalization is different for the mutant GRK2 compared to the wild-type enzyme); L271G (site-directed mutagenesis, mutant GRK2 shows highly reduced activity compared to the wild-type enzyme); L273Y (site-directed mutagenesis, mutant GRK2 shows highly reduced activity compared to the wild-type enzyme); L336F (site-directed mutagenesis, mutant GRK2 shows highly reduced activity compared to the wild-type enzyme)
pH optimum: 7.8 (assay at)
Temperature optimum: 23 °C (assay at)
Storage: -80°C, purified recombinant His-tagged wild-type and mutant GRK2s, 50 mM NaH2PO4, pH 8.0, 300 mM NaCl, 250 mM imidazole, 30% glycerol, stable for 2 months
Cloning: stable co-expression of C-terminally HA-tagged wild-type GRK2 and murine micro-opioid receptor in HEK-293 cells, transient expression of C-terminally HA-tagged wild-type and mutant GRK2s in HEK-293 cells, expression of His-tagged wild-type and mutant GRK2s in Spodoptera frugiperda Sf9 cells using the baculovirus infection system
Purification: recombinant His-tagged wild-type and mutant GRK2s from Spodoptera frugiperda Sf9 cells by nickel affinity chromatography
Application: biotechnology (engineering of a GRK2 mutant sensitive to a specific inhibitor)
Names used: G protein-coupled receptor kinase 2; GRK2

Liebler, J.M.; Borok, Z.; Li, X.; Zhou, B.; Sandoval, A.J.; Kim, K.J.; Crandall, E.D. Alveolar epithelial type I cells express beta2-adrenergic receptors and G-protein receptor kinase 2 (2004), J. Histochem. Cytochem., 52, 759-767.
Organisms: Rattus norvegicus
Protein: male sprague-dawley rats
Natural substrates and products: ATP + beta2-adrenergic receptor -> ADP + phosphorylated beta2-adrenergic receptor (desensitization of the receptor with subsequent decline in the stimulatory effects of beta2-adrenergic agonists over time, the receptor is involved in alveolar Na+ and water clearance)
Substrates and products: ATP + beta2-adrenergic receptor -> ADP + phosphorylated beta2-adrenergic receptor
Cofactors: ATP
Metals and ions: Mg2+
Source tissue: alveolar cell type I (i.e. AT1 cells, from transdifferentiation of AT2 cells); alveolar cell type II (i.e. AT2 cells, primary cells, transdifferentiation to AT1 cells); epithelium (analysis of GRK2 localization in alveolar epithelium); lung (analysis of GRK2 localization in alveolar epithelium, determination of expression level)
Names used: G-protein receptor kinase 2; GRK2

Pandalai, P.K.; Lyons, J.M.; Duffy, J.Y.; McLean, K.M.; Wagner, C.J.; Merrill, W.H.; Pearl, J.M.; Akhter, S.A. Role of the beta-adrenergic receptor kinase in myocardial dysfunction after brain death (2005), J. Thorac. Cardiovasc. Surg., 130, 1183-1189.
Organisms: Sus scrofa
Natural substrates and products: ATP + beta-adrenergic receptor -> ADP + phosphorylated beta-adrenergic receptor (betaARK is involved in myocardial beta-adrenergic receptor signaling, enzyme dysfunction can cause heart failure, regulation mechanism and physiology, overview); brain death induction, as well as sham-operation of pigs, lead to uncoupling of the beta-adrenergic receptor with acutely increased myocardial beta-adrenergic receptor kinase activity leading to left ventricular dysfunction
Substrates and products: ATP + beta-adrenergic receptor -> ADP + phosphorylated beta-adrenergic receptor (receptor desensitization by phosphorylation); ATP + rhodopsin -> ADP + phosphorylated rhodopsin
Cofactors: ATP
Metals and ions: Mg2+
Localisation: sarcolemma
Source tissue: heart; myocardium
Names used: betaARK

Picascia, A.; Capobianco, L.; Iacovelli, L.; De Blasi, A. Analysis of differential modulatory activities of GRK2 and GRK4 on Galphaq-coupled receptor signaling (2004), Methods Enzymol., 390, 337-353.
Organisms: Homo sapiens
Protein: no splicing variants of GRK2
Natural substrates and products: the enzyme is involved in G protein-coupled receptor signal transduction pathways and desensitization, GRK2 is a multiple domain kinase regulating by multiple mechanisms, overview
Substrates and products: GRK2 interacts with calmodulin, substrate specificity, GRK2 phosphorylates serine and threonine residues with preceeding acidic amino acid residues
Activators (+): G protein (interaction via GRK2 N-terminal RGS domain, binding of free Gbetagamma subunits initiates GRK2 translocation from cytosol to the plasma membrane and its activation for receptor phosphorylation)
Localisation: cytosol; membrane
Variants: K220R (site-directed mutagenesis, kinase-dead GRK2 mutant, overexpression in HEK-293 cells leads to partially desensitization of G protein-coupled receptor)
Subunits: GRK family domain structure, the N-terminal RGS domain of GRK2 has regulatory function on G protein binding and receptor phosphorylation and activity, overview
Cloning: expression of kinase-dead GRK2 mutant and of the N-terminal region of GRK2, residues Ala2-Thr187, in HEK-293 cells
Names used: G protein-coupled receptor kinase 2; GPCR kinase; GRK2; the enzyme belongs to the betaARK subfamily of the GRK family

Jimenez-Sainz, M.C.; Murga, C.; Kavelaars, A.; Jurado-Pueyo, M.; Krakstad, B.F.; Heijnen, C.J.; Mayor, F.Jr.; Aragay, A.M. G protein-coupled receptor kinase 2 negatively regulates chemokine signaling at a level downstream from G protein subunits (2006), Mol. Biol. Cell, 17, 25-31.
Organisms: Bos taurus, Mus musculus
Natural substrates and products: ATP + G protein-coupled receptor -> ADP + phosphorylated G protein-coupled receptor (desensitization by GRK2 of the ligand-activated receptor) [Mus musculus, Bos taurus]; GRK2 regulation mechanism of ERK activation involving interaction with mitogen-activated protein kinase, GRK2 diminishes the level of activating phosphorylation of ERK by CCL2 binding to chemokine receptor CCR2 in endothelial cells [Mus musculus, Bos taurus]
Substrates and products: ATP + G protein-coupled receptor -> ADP + phosphorylated G protein-coupled receptor [Mus musculus, Bos taurus]
Cofactors: ATP [Mus musculus, Bos taurus]
Activators (+): G protein (required for GRK2 activation) [Mus musculus, Bos taurus]
Source tissue: splenocyte (primary) [Mus musculus]
Variants: D110A (the mutant shows impaired binding to Galphaq proteins, mutant GRK2 inhibits ERK phosphorylation similar to the wild-type enzyme when co-expressed with CCR2B in HEK-293 cells) [Bos taurus]; K220R (mutant GRK2 inhibits ERK phosphorylation in a slightly reduced rate compared to the wild-type enzyme when co-expressed with CCR2B in HEK-293 cells) [Bos taurus]; construction of a deletion GRK2 mutant comprising residues 438-689, which does not inhibit ERK phosphorylation when co-expressed with CCR2B in HEK-293 cells [Bos taurus]; construction of a phosphorylation-defective CCR2 mutant mice, in the mutant mice GRK2 inhibits ERK activation similar to the wild-type mice, the inhibitory effect is eliminated by co-expression of Galphaq-binding RGS-like RH domain of GRK2 or its Gbetagamma-binding domain [Mus musculus]
Cloning: expression of wild-type GRK2 and mutants in HEK-293 cells, co-expression of GRK2 and CCR2B produces a 65-70% reduction for the wild-type GRK2 and 52% for the mutant GRK2 K220R in ERK phosphorylation by inhibition of CCL2 [Bos taurus]
Names used: G protein-coupled receptor kinase 2 [Mus musculus, Bos taurus]; GRK2 [Mus musculus, Bos taurus]

Usui, I.; Imamura, T.; Babendure, J.L.; Satoh, H.; Lu, J.C.; Hupfeld, C.J.; Olefsky, J.M. G protein-coupled receptor kinase 2 mediates endothelin-1-induced insulin resistance via the inhibition of both Galphaq/11 and insulin receptor substrate-1 pathways in 3T3-L1 adipocytes (2005), Mol. Endocrinol., 19, 2760-2768.
Organisms: Homo sapiens
Natural substrates and products: ATP + G protein-coupled receptor -> ADP + phosphorylated G protein-coupled receptor; GRK2 mediates endothelin-1-induced insulin resistance via the inhibition of both Galphaq/11 and insulin receptor substrate-1 pathways in 3T3-L1 adipocytes, GRK2 does not affect insulin receptor tyrosine phosphorylation
Substrates and products: GRK2 interacts by direct binding with Galphaq/11, phosphorylation of agonist-activated seven-transmembrane receptors by GRK2
Cofactors: ATP
Cloning: overexpression of wild-type and kinase-dead mutant GRK2 in murine 3T3-L1 adipocytes via adenovirus infection system leading to inhibition of Galphaq/11 signaling, including tyrosine phosphorylation of Galphaq11 and cdc42-associated phosphatidylinositol 3-kinase activity, overexpression of the inactive muant, but not of wild-type enzyme, inhibits endothelin-1-induced Ser612 phosphorylation of insulin receptor substrate-1, and restores activation of the pathway
Names used: G protein-coupled receptor kinase 2; GRK2

Kohout, T.A.; Lefkowitz, R.J. Regulation of G protein-coupled receptor kinases and arrestins during receptor desensitization (2003), Mol. Pharmacol., 63, 9-18.
Organisms: Mus musculus
Natural substrates and products: ATP + beta-adrenergic receptor -> ADP + phosphorylated beta-adrenergic receptor (desensitization of the receptor by GRK2 and GRK3); ATP + G protein-coupled receptor -> ADP + phosphorylated G protein-coupled receptor (phosphorylation has a regulatory role, regulation of the signal transduction involving GRK2 and beta-arrestin, overview); G protein-coupled receptors are involved in the regulation of diverse physiological processes, mechanisms of G protein-coupled receptor desensitization, e.g. by phosphorylation or feedback inhibition, overview
Substrates and products: ATP + G protein-coupled receptor -> ADP + phosphorylated G protein-coupled receptor (the GPCRs possess multiple phosphorylation sites for serine/threonine kinases); the GRKs are specific for GPCRs and arrestins, overview
Cofactors: ATP
Metals and ions: Mg2+
Activators (+): arrestins (arrestins modulate the enzyme activity having a regulatory role, regulation of arrestins, overview); G protein (binding of Gbeta/gamma dimers, activation is required for translocation from cytosol to plasma membrane)
Inhibitors (-): Ca2+/calmodulin (inhibit GRK2 with an IC50 of about 0.002 mM, inhibition mechanism via direct binding); isolated pleckstrin homology domains of GRK2 and GRK3 can act as enzyme inhibitors preventing interaction of the enzymes with the G protein subunits
IC50: 0.002 mM for Ca2+/calmodulin (inhibit GRK2 with an IC50 of about 0.002 mM, inhibition mechanism via direct binding)
Localisation: cytosol; plasma membrane (transient recruitment of GRK2 and GRK3 after GPCR activation, the enzymes bind via pleckstrin homology domains to phosphoinositol-4,5-bisphosphate in the plasma membrane)
Post-translational modification: GRK2 is ubiquinated after being tyrosine phosphorylated leading to its proteolytic degradation via the ubiquitine/proteasome pathway, regulation overview; phosphoprotein (regulation of GRKs by other kinases, such as PKA, PKC, ERK1 and ERK2, e.g. GRK2 is phosphorylated at Ser670 by ERK1 or ERK2, phosphorylation of the beta-adrenergic receptor-activated GRK2 by c-SRC at tyrosine residues mediated by binding of beta-arrestin, which rapidly activates the GPCR phosphorylation activity of GRK2 and its degradation via the ubiquitine/proteosome pathway, overview)
Variants: phenotypes of several GRK and arrestin knockout mice mutants and of transgenic mice overexpressing GRK2 or GRK3, overview
Names used: G protein-coupled receptor kinase 2; G protein-coupled receptor kinase 3; GRK2; GRK3

Willets, J.M.; Mistry, R.; Nahorski, S.R.; Challiss, R.A. Specificity of G protein-coupled receptor kinase 6-mediated phosphorylation and regulation of single-cell M3 muscarinic acetylcholine receptor signaling (2003), Mol. Pharmacol., 64, 1059-1068.
Organisms: Homo sapiens
Natural substrates and products: GRK2 and GRK3 are involved in methacholine-stimulated inositol 3-phosphate production
Substrates and products: the M3 muscarinic acetylcholine receptor is no substrate for GRK2 and GRK3
Cofactors: ATP
Metals and ions: Mg2+
Source tissue: SH-SY5Y cell (neuroblastoma cell line)
Variants: K220R (site-directed mutagenesis, inactive, dominant negative mutants of GRK3 and GRK2, overexpression in SH-SY5Y cells does not influence endogenous M3 muscarinic acetylcholine receptor phosphorylation and desensitization by the endogenous wild-type GRK6, but inhibits methacholine-stimulated inositol 3-phosphate production by 75%)
pH optimum: 7.4 (assay at)
Temperature optimum: 37 °C (assay at)
Cloning: stable overexpression of GFP-fusion K220R mutant GRK2 and GFP-fusion K220R mutant GRK3 in SH-SY5Y neuroblastoma cells via adenovirus infection system
Names used: G protein-coupled receptor kinase 2; G protein-coupled receptor kinase 3; GRK2; GRK3

Lodowski, D.T.; Pitcher, J.A.; Capel, W.D.; Lefkowitz, R.J.; Tesmer, J.J. Keeping G proteins at bay: a complex between G protein-coupled receptor kinase 2 and Gbetagamma (2003), Science, 300, 1256-1262.
Organisms: Bos taurus
Reaction and mechanism: ATP + [beta-adrenergic receptor] = ADP + phospho-[beta-adrenergic receptor] (substrate and activator binding site structure, active site structure, structure-function relationship, overview)
Natural substrates and products: phosphorylation of heptahelical receptors by GRK2 is a universal regulatory mehanism leading to desensitization of G protein signaling and to the activation of alternative signaling pathways
Substrates and products: the enzyme contains regulatory sites for Ca2+/calmodulin, protein kinase C, and clathrin
Activators (+): G protein (GRK2 binds G protein beta1gamma2 subunits, binding structure, overview)
Localisation: membrane (associated, GRK2 in complex with G protein beta1gamma2 subunits)
Subunits: GRK2 consists of 3 modular domains: a predominantly N-terminal RGS homology domain, a central protein kinase domain, and a C-terminal pleckstrin homology domain, domain functions, overview
Crystal structure: purified recombinant GRK2 in complex with purified recombinant G protein beta1gamma2 subunits, X-ray diffraction structure determination and analysis at 2.5 A resolution, modeling
Cloning: co-overexpression of GRK2 and G protein beta1gamma2 subunits in Spodoptera frugiperda Sf9 cells using the baculovirus infection system
Names used: G protein-coupled receptor kinase 2; GRK2; guanine nucleotide-binding protein-coupled receptor kinase

Banday, A.A.; Fazili, F.R.; Lokhandwala, M.F. Insulin causes renal dopamine D1 receptor desensitization via GRK2-mediated receptor phosphorylation involving phosphatidylinositol 3-kinase and protein kinase C (2007), Am. J. Physiol. Renal Physiol., 293, F877-F884.
Organisms: Didelphis virginiana
Protein: GRK2 (O97627) (North American opossum, gene GRK2)
Natural substrates and products: ATP + dopamine D1 receptor -> ADP + phosphorylated dopamine D1 receptor (phosphorylation by GRK2 has a regulatory role as part of the PI3K-PKC-GRK2 cascade); insulin-mediated dopamine D1 receptor desensitization and underlying molecular mechanism in opossum kidney cells, overview
Substrates and products: ATP + dopamine D1 receptor -> ADP + phosphorylated dopamine D1 receptor (hyperserine phosphorylation by GRK2)
Cofactors: ATP
Metals and ions: Mg2+
Activators (+): Insulin (leads to increase dopamine D1 receptor serine phosphorylation by GRK2)
Localisation: membrane (insulin causes GRK2 translocation to the membranes, which is blocked by genistein, wortmannin, chelerythrine chloride, and GRK2-specific siRNA)
Source tissue: cell culture; kidney; OK cell (a renal proximal tubular cell line)
Variants: expression of GRK2-specific siRNA leads to downregulation of the enzyme
Names used: G protein-coupled receptor kinase 2; GRK2